Causal activity model. Organism: Saccharomyces cerevisiae S288C.

1. glycerol kinase activity, enabled by GUT1 [GO_REF:0000123]
   glycerol + ATP(4-) => hydron + ADP(3-) + sn-glycerol 3-phosphate(2-) [GO_REF:0000123]
   occurs in: cytosol [GO_REF:0000123]
   part of: glycerol catabolic process [GO_REF:0000123]
   provides input for step 2 (GUT2 glycerol-3-phosphate dehydrogenase (quinone) activity) [GO_REF:0000123]

2. glycerol-3-phosphate dehydrogenase (quinone) activity, enabled by GUT2 [GO_REF:0000123]
   ubiquinone-6 + sn-glycerol 3-phosphate(2-) => ubiquinol-6 + glycerone phosphate(2-) [GO_REF:0000123]
   occurs in: mitochondrion [GO_REF:0000123]
   part of: glycerol catabolic process [GO_REF:0000123]

Gene products: GUT1, GUT2

Model: glycerol degradation